MAEL: pathway-derived functional interactions
Reactome functional interaction network. Organism: Homo sapiens.

MAEL is acted on by [activation] FKBP6, HSP90AA1.
MAEL is acted on by [catalysis] HENMT1.
MAEL is functionally linked, without direction, to [same complex] PIWIL4, TDRD9, TDRKH.
MAEL is functionally linked, without direction, to [shared input] ASZ1, DDX4, MOV10L1, PIWIL2, TDRD1, TDRD12.